Organism: Homo sapiens

Regulation collected from pathway and interaction resources:
1. EZH2 (Histone-lysine N-methyltransferase EZH2) represses transcription of [this gene product] [TransmiR; PMID 25311085]
2. KDM1A (Lysine-specific histone demethylase 1A) represses transcription of [this gene product] [TransmiR; PMID 25311085]

Target: hsa-miR-568
Identifier: MIMAT0003232